Organism: Rhodococcus jostii (strain RHA1)

Member: Lipoprotein signal peptidase, gene lspA (RHA1_ro01073), UniProt Q0SHT6, EC 3.4.23.36
  Release of signal peptides from bacterial membrane prolipoproteins. Hydrolyzes -Xaa-Yaa-Zaa-|-(S,diacylglyceryl)Cys-, in which Xaa is hydrophobic (preferably Leu), and Yaa (Ala or Ser) and Zaa (Gly or Ala) have small, neutral side chains.
  Location: Cell membrane; Multi-pass membrane protein
  Function: This protein specifically catalyzes the removal of signal peptides from prolipoproteins.
  Evidence for the pathway: by sequence model

Pathway: lipoprotein biosynthesis (signal peptide cleavage) (protein modification) in Rhodococcus jostii (strain RHA1).
